Dyrk3: innate immunity interactions
Curated in InnateDB. Organism: Mus musculus.

- Complex of 3 interactors (physical association; Dyrk3 dna). chromatin immunoprecipitation assay, erythrocyte, bone marrow, PMID 18854306; anti bait coimmunoprecipitation, erythryocyte, bone marrow, PMID 18854306
- Tal1 interacts with Dyrk3 (physical association; Dyrk3 dna). chromatin immunoprecipitation assay, hematopoietic progenitor cell, hematopoietic cell line, PMID 19346495